M15
Type: peptide

Targets:
GAL1 receptor [Galr1] (antagonist; pIC50 9.0; rat; PMID 9168941, 9108306)
GAL1 receptor [Galr1] (antagonist; pKi 8.2-8.7; mouse; PMID 9271210, 9832122)
GAL1 receptor [GALR1] (antagonist; pIC50 8.8-8.8; human; PMID 9168941, 9685625)
GAL1 receptor [GALR1] (antagonist; pKi 9.4-10.6; human; PMID 9808667, 9880084, 15944002)
GAL1 receptor [Galr1] (antagonist; pKi 8.0-9.2; rat; PMID 9305929, 9722565, 9281594, 8750821)
GAL2 receptor [Galr2] (antagonist; pKi 8.8; mouse; PMID 9832122)
GAL2 receptor [GALR2] (antagonist; pIC50 8.4; human; PMID 9685625)
GAL2 receptor (antagonist; pKi 9.0; honeybee; PMID 9880084)
GAL2 receptor [GALR2] (antagonist; pEC50 8.0-9.2; human; PMID 9880084, 9685625, 9480833)
GAL2 receptor [Galr2] (antagonist; pEC50 6.5; rat; PMID 9305929)
GAL2 receptor [Galr2] (antagonist; pKi 7.8-9.0; rat; PMID 9305929, 9722565, 9281594, 9405385, 9832122, 15944002)
GAL2 receptor [Galr2] (antagonist; pIC50 7.5-8.3; rat; PMID 9427506, 9108306)
GAL3 receptor [Galr3] (antagonist; pKi 7.1-8.0; rat; PMID 9722565, 9405385, 15944002)
GAL3 receptor [GALR3] (antagonist; pKi 7.4; human; PMID 9722565, 9880084)